ILK (Homo sapiens): relations recorded in PhosphoSitePlus

ILK changes the state of AKT1 [PMID 8978681, 9228007, 9445477, 9690513, 9722592, 9736715 and 1254 more].
ILK controls phosphorylation of AKT1 [PMID 8978681, 9228007, 9445477, 9690513, 9722592, 9736715 and 1253 more]; MYL12B [PMID 10233893, 10579722, 11278951, 11384979, 11781833, 12185584 and 77 more]; NACA [PMID 15299025]; PPP1R14A [PMID 11287002, 12144526, 12495628, 12563012, 12604330, 12804574 and 10 more]; PPP1R14B [PMID 10606530, 12144526, 12804574, 16397254, 18212344, 23312004 and 1 more]; PPP1R14C [PMID 12804574, 18212344, 23312004, 24719451, 25531779, 35090098].
ILK has its phosphorylation controlled by PAK1 [PMID 17420447, 22521536, 25738875, 26921343, 27391337, 27642646 and 3 more]; PRKCA [PMID 17420447, 20736484, 21712546, 22521536, 22617229, 23312004 and 12 more].